IKZF2 (Homo sapiens): relations recorded in Comparative Toxicogenomics Database
This database curates links between chemicals and genes. Its gene-to-gene pairs are inferred by rule, often only because both genes are linked to the same chemical, so the cited papers may not show a direct effect.

IKZF2 has its expression controlled by NOG [PMID 27188386]; TGFB1 [PMID 30165855].
IKZF2 is affected by (-)-epigallocatechin 3-gallate [PMID 22079256]; 17beta-estradiol [PMID 25210133, 30165855, 31614463, 36828454]; 4,4'-sulfonyldiphenol [PMID 31601247]; CGP 52608 [PMID 28238834]; FR900359 [PMID 37730182]; Gold [PMID 25523186]; N(alpha)-methyl-L-tryptophan [PMID 31054353]; S-(1,2-dichlorovinyl)-L-cysteine [PMID 35811015]; Vincristine [PMID 23649840]; all-trans-retinoic acid [PMID 23724009, 23830798]; antimonite [PMID 32076005]; aristolochic acid A [PMID 33212167]; arsenite(3-) [PMID 32076005]; benzo[a]pyrene [PMID 21714911, 27901495]; benzo[a]pyrene diol epoxide I [PMID 20382639]; bisphenol A [PMID 25181051, 31601247, 32156529, 36828454]; cisplatin [PMID 27594783]; dorsomorphin [PMID 27188386]; entinostat [PMID 26272509, 27188386]; ethyl methanesulfonate [PMID 23649840]; formaldehyde [PMID 23649840]; fulvestrant [PMID 31601247]; gallic acid [PMID 34408198]; lipopolysaccharide [PMID 35811015]; melphalan [PMID 22363485].
IKZF2 is affected by methotrexate [PMID 24449571]; methyl methanesulfonate [PMID 23649840, 26011545]; methylmercury chloride [PMID 23103053, 27188386, 28001369]; niclosamide [PMID 36318118]; potassium chromate [PMID 22079256]; sodium arsenite [PMID 28589171, 29301061]; sulforaphane [PMID 31838189]; trichostatin A [PMID 24935251, 26705709]; valproic acid [PMID 23179753, 24935251, 26705709, 28001369]; vorinostat [PMID 27188386]; zearalenone [PMID 36828454].
IKZF2 is in a complex with RORA.